# SahR regulon

Organism: Hyphomonas neptunium ATCC 15444
Source: RegPrecise 3
Regulator type: Transcription factor
Regulation mode: repressor
Size: 5 genes in 1 operons
Method: comparative genomics reconstruction; positions are relative to the first gene's start codon

Regulated operons:
Operon sahR-metF-metH2-HNE_2101-metH
  Site: ATATAAAAGTTCGTTTATAT at -27 (score 5)
  sahR (HNE_2104): Transcriptional regulator of methionine metabolism, ArsR family
  metF (HNE_2103): 5,10-methylenetetrahydrofolate reductase (EC 1.5.1.20)
  metH2 (HNE_2102): Betaine--homocysteine S-methyltransferase (EC 2.1.1.5)
  HNE_2101: hypothetical protein
  metH (HNE_2100): 5-methyltetrahydrofolate--homocysteine methyltransferase (EC 2.1.1.13)

Biological process: Methionine metabolism
Effector: S-adenosylhomocysteine
Regulator family: ArsR
Regulator locus tag: HNE_2104
Regulog: SahR - Rhodobacterales
